Reaction: liquiritigenin,[reduced NADPH---hemoprotein reductase]:oxygen oxidoreductase (licodione-forming)
KEGG reaction R07198

## Equation
Liquiritigenin + [Reduced NADPH---hemoprotein reductase] + Oxygen <=> Licodione + [Oxidized NADPH---hemoprotein reductase] + H2O

## Compounds
H2O (C00001, H2O)
Oxygen (C00007, O2)
Licodione (C01592, C15H12O5)
[Reduced NADPH---hemoprotein reductase] (C03024)
[Oxidized NADPH---hemoprotein reductase] (C03161)
Liquiritigenin (C09762, C15H12O4)

## Substrate-product pairs
Licodione / Liquiritigenin (RC01880)

## Enzymes
flavanone 2-hydroxylase (EC 1.14.14.162)

## Comment
two-step reaction
the product of step 1 catalyzed by the enzyme 1.14.14.162, 2-hydrohyliquiritigenin, subsequently converts to licodione spontaneously.

## Cross-references
RHEA: 15700
